Curated chemical-gene interactions, Comparative Toxicogenomics Database
Organism: Homo sapiens

Effects on cell and tissue processes:
- the compound results in decreased cellular metabolic process, in MCF-7 Cells (PMID 26648332)
- the compound results in decreased cellular metabolic process, in Breast, Cell Line, Tumor (PMID 26648332)

Compound: ZINC18192594 (MeSH C000621026)
